MNXR205207: reaction in the MetaNetX namespace

Reaction: UDP + Paragloboside = UDP-alpha-D-galactose + N-acetyl-beta-D-glucosaminyl-(1->3)-beta-D-galactosyl-(1->4)-beta-D-glucosylceramide
Not balanced or not checked.
Compounds:
- UDP (MNXM1102128; chebi:58223), C9H11N2O12P2, charge -3, SMILES O=C1C=CN([C@@H]2O[C@H](COP(=O)([O-])OP(=O)([O-])[O-])[C@@H](O)[C@H]2O)C(=O)N1
- Paragloboside (MNXM1563818; vmhM:M02683), C45H79N2O23*, charge 0, SMILES [*]C(=O)N[C@@H](CO[C@@H]1O[C@H](CO)[C@@H](O[C@@H]2O[C@H](CO)[C@H](O)[C@H](O[C@@H]3O[C@H](CO)[C@@H](O[C@@H]4O[C@H](CO)[C@H](O)[C@H](O)[C@H]4O)[C@H](O)[C@H]3NC(C)=O)[C@H]2O)[C@H](O)[C@H]1O)[C@H](O)/C=C/CCCCCCCCCCCCC
- UDP-alpha-D-galactose (MNXM1104754; chebi:66914), C15H22N2O17P2, charge -2, SMILES O=C1C=CN([C@@H]2O[C@H](COP(=O)([O-])OP(=O)([O-])O[C@H]3O[C@H](CO)[C@H](O)[C@H](O)[C@H]3O)[C@@H](O)[C@H]2O)C(=O)N1
- N-acetyl-beta-D-glucosaminyl-(1->3)-beta-D-galactosyl-(1->4)-beta-D-glucosylceramide (MNXM1563886; vmhM:acglcgalgluside_hs), C39H69N2O18*, charge 0, SMILES [*]C(=O)N[C@@H](CO[C@@H]1O[C@H](CO)[C@@H](O[C@@H]2O[C@H](CO)[C@H](O)[C@H](O[C@@H]3O[C@H](CO)[C@@H](O)[C@H](O)[C@H]3NC(C)=O)[C@H]2O)[C@H](O)[C@H]1O)[C@H](O)/C=C/CCCCCCCCCCCCC

The same reaction in each source database:
- VMH HMR_0875: UDP-D-galactose(2-) + N-acetyl-beta-D-glucosaminyl-(1->3)-beta-D-galactosyl-(1->4)-beta-D-glucosylceramide => h + UDP + Paragloboside
